C1QC
Organism: Homo sapiens
Protein name: Complement C1q subcomponent subunit C

Receptors in cell-cell communication lists:
- ADCY5 (Adenylate cyclase type 5): listed by ConnectomeDB2025; PMID 32894219
- ADGRB1 (Adhesion G protein-coupled receptor B1): listed by ConnectomeDB2025; PMID 32894219
- CD33 (Myeloid cell surface antigen CD33): listed by ConnectomeDB2025; PMID 28325905
- CD44 (CD44 antigen): listed by ConnectomeDB2025; PMID 32894219
- GPR62 (G protein-coupled receptor 62): listed by ConnectomeDB2025; PMID 32894219
- LAIR1 (Leukocyte-associated immunoglobulin-like receptor 1): listed by ConnectomeDB2025; PMID 28325905
- MET (Hepatocyte growth factor receptor): listed by ConnectomeDB2025; PMID 32894219